SNAP23 (synaptosomal-associated protein, 23kDa)
Signalling relations curated in SPIKE. Organism: Homo sapiens.

- Interacts with: NAPA (IP) [PMID 16189514]; VAMP1 (IP) [PMID 16189514]; STXBP2 (IP) [PMID 16189514]; STX4 (IP) [PMID 16189514]; VAMP2 (IP) [PMID 16189514]; FXR2 (IP) [PMID 16713569]; UVRAG (IP) [PMID 20562859]; SCGN (IP) [PMID 16189514]; STX11 (IP) [PMID 16189514]; ABI3 (IP) [PMID 16189514]; VAMP3 (IP) [PMID 16189514]; STX6 (IP) [PMID 16189514]; TLK1 [PMID 10588641]; SCAMP2 (IP) [PMID 16189514]; SCAMP1 (IP) [PMID 16713569]; ABI2 (IP) [PMID 16189514]; NSF (IP) [PMID 20562859]